ModelSEED biochemistry: compounds

5'-Phosphomononucleotide (cpd00148): formula C5H8O7PR, charge -2, mass 213.0; SMILES *[C@@H]1O[C@H](COP(=O)([O-])[O-])[C@@H](O)[C@H]1O; synonyms 5'-Nucleotide; Purine-ribonucleosides-5-P; a purine nucleotide; a purine ribonucleoside 5'-monophosphate; a pyrimidine ribonucleoside 5'-monophosphate; KEGG C00171, C01992; MetaCyc Purine-Nucleotides, Purine-ribonucleosides-5-P, Pyrimidine-ribonucleosides-5-P; reaction: PPi + Purine-Ribonucleosides <=> Phosphate + H+ + 5'-Phosphomononucleotide (rxn41053)
Phenazine methosulfate (cpd00172): formula C14H14N2O4S, charge 0, mass 306.0; SMILES COS(=O)(=O)[O-].C[n+]1c2ccccc2nc2ccccc21; InChIKey RXGJTUSBYWCRBK-UHFFFAOYSA-M; synonyms 5-Methylphenazinium methyl sulphate; 5-methylphenazinium methyl sulfate; N-methylphenazinium methosulfate; N-Methylphenazonium methosulfate; PMS; phenazine methylsulfate; KEGG C00200; MetaCyc PMS
Isoflurophate (cpd00174): formula C6H14FO3P, charge 0, mass 184.0; SMILES CC(C)OP(=O)(F)OC(C)C; InChIKey MUCZHBLJLSDCSD-UHFFFAOYSA-N; synonyms DFP; Diisopropoxyphosphoryl fluoride; Diisopropyl fluorophosphate; Diisopropyl fluorophosphonate; Diisopropyl phosphofluoridate; Diisopropyl phosphorofluoridate; Diisopropylfluorophosphate; Diisopropylfluorophosphoric acid ester; KEGG C00202; MetaCyc DIISOPROPYL-FLUOROPHOSPHATE; ChEBI 17941; reaction: H2O + Isoflurophate => 2 H+ + F- + Diisopropyl phosphate (rxn01118)
Cobamide (cpd00181): formula C53H81CoN11O14PR2, charge 2, mass 1201.0; SMILES [*][Co+][N]1/C2=C(/C)C3=[NH+]/C(=C\C4=[NH+]/C(=C(/C)C5=N[C@@](C)(C1[C@H](CC(N)=O)[C@@]2(C)CCC(=O)NC[C@@H](C)OP(=O)([O-])O[C@H]1[C@@H](O)[C@@H](*)O[C@@H]1CO)[C@@](C)(CC(N)=O)[C@@H]5CCC(N)=O)[C@@](C)(CC(N)=O)[C@@H]4CCC(N)=O)C(C)(C)[C@@H]3CCC(N)=O; KEGG C00210
Methylene blue (cpd00189): formula C16H18ClN3S, charge 0, mass 35.0; SMILES CN(C)c1ccc2nc3ccc(N(C)C)cc3[s+]c2c1.[Cl-]; InChIKey CXKWCBBOMKCUKX-UHFFFAOYSA-M; synonyms Methylthioninium chloride; KEGG C00220
Methyl viologen (cpd00194): formula C12H14Cl2N2, charge 0, mass 186.0; SMILES C[n+]1ccc(-c2cc[n+](C)cc2)cc1.[Cl-].[Cl-]; InChIKey FIKAKWIAUPDISJ-UHFFFAOYSA-L; synonyms 1,1'-Dimethyl-4,4'-bipyridinium dichloride; Paraquat dichloride; KEGG C00225
Fibrin (cpd00243): formula C5H12N3O2, charge 1, mass 146.0; KEGG C00290
Bradykinin (cpd00255): formula C50H75N15O11, charge 2, mass 1061.0; SMILES NC(=[NH2+])NCCC[C@H](NC(=O)[C@H](Cc1ccccc1)NC(=O)[C@@H]1CCCN1C(=O)[C@H](CO)NC(=O)[C@H](Cc1ccccc1)NC(=O)CNC(=O)[C@@H]1CCCN1C(=O)[C@@H]1CCCN1C(=O)[C@@H]([NH3+])CCCNC(N)=[NH2+])C(=O)[O-]; InChIKey QXZGBUJJYSLZLT-FDISYFBBSA-P; KEGG C00306
Ferricyanide (cpd00271): formula C6FeN6, charge -3, mass 212.0; SMILES N#[C][Fe-3]([C]#N)([C]#N)([C]#N)([C]#N)[C]#N; InChIKey RMWARCREGIRNJE-UHFFFAOYSA-N; synonyms Hexacyanoferrate(III); ferric hexacyanide; hexacyanoferrate III; hexacyanoferrate(3-); hexacyanoferrate(III); KEGG C00324; MetaCyc CPD-10145
Elastin (cpd00303): formula C27H48N6O6, charge 0, mass 552.0; SMILES CC[C@H](C)[C@H](NC(=O)[C@H](CC(C)C)NC(C)=O)C(=O)NCC(=O)N[C@H](C(=O)N1CCC[C@H]1C(=O)NC)C(C)C; InChIKey DPUYCSDGMSDKKV-MKBYFEBXSA-N; KEGG C00373
Lichenan (cpd00370): formula C6H9O5, charge -1, mass 161.0; SMILES [O-]C1=CO[C@@H](CO)[C@H](O)[C@H]1O; InChIKey CXKKSSKKIOZUNR-ZLUOBGJFSA-M; synonyms Lichenin; KEGG C00478, G00383; reaction: Lichenan [inside] + Lic-EIIBC-phosphate [outside] <=> Lic-EIIBC [outside] + lichenan 6-phoshate [outside] (rxn11127)
Arylamide (cpd00375): formula C7H6NOR, charge 0, mass 121.0; SMILES *C(=O)Nc1ccccc1; KEGG C00484
Sisomicin (cpd00384): formula C19H42N5O7, charge 5, mass 452.0; SMILES C[NH2+][C@@H]1[C@@H](O)[C@@H](O[C@@H]2[C@@H](O)[C@H](O[C@H]3OC(C[NH3+])=CC[C@H]3[NH3+])[C@@H]([NH3+])C[C@H]2[NH3+])OC[C@]1(C)O; InChIKey URWAJWIAIPFPJE-YFMIWBNJSA-S; synonyms Antibiotic 6640; Dehydrogentamicin Cla; Rickamicin; KEGG C00494
Gentamicin (cpd00394): formula C21H48N5O7, charge 5, mass 482.0; KEGG C00505; reaction: NTP + Gentamicin <=> PPi + 6 H+ + 2''-Nucleotidylgentamicin (rxn01756)
Glycopeptide (cpd00414): formula C36H65N8O17, charge 1, mass 881.0; SMILES CC[NH2+][C@H]1C(O)O[C@H](CO)[C@@H](O[C@@H]2O[C@H](CO)[C@@H](O)[C@H](O)[C@H]2NC(C)=O)[C@@H]1OC(C)C(=O)N[C@H](C)C(=O)N[C@H](CCC(=O)N[C@H](CCCC[NH3+])C(=O)N[C@@H](C)C(=O)[O-])C(N)=O; InChIKey DQJCDTNMLBYVAY-ZXXIYAEKSA-O; KEGG C00528
Phosphoramidon (cpd00440): formula C23H32N3O10P, charge -2, mass 541.0; SMILES CC(C)C[C@@H](NP(=O)([O-])O[C@@H]1O[C@@H](C)[C@H](O)[C@@H](O)[C@H]1O)C(=O)N[C@@H](Cc1c[nH]c2ccccc12)C(=O)[O-]; InChIKey ZPHBZEQOLSRPAK-SHERONPGSA-L; KEGG C00563; MetaCyc CPD-9084
o-Phenanthroline (cpd00466): formula C12H8N2, charge 0, mass 180.0; SMILES c1cnc2c(c1)ccc1cccnc12; InChIKey DGEZNRSVGBDHLK-UHFFFAOYSA-N; synonyms 1,10-Phenanthroline; 1,10-fenanthroline; 1,10-o-phenanthroline; 1,10-phenanthroline; 2-phenanthroline; beta-phenanthroline; orthophenanthroline; KEGG C00604; MetaCyc O-PHENANTHROLINE
Ubenimex (cpd00545): formula C16H24N2O4, charge 0, mass 308.0; SMILES CC(C)C[C@@H](NC(=O)[C@@H](O)[C@H]([NH3+])Cc1ccccc1)C(=O)[O-]; InChIKey VGGGPCQERPFHOB-MCIONIFRSA-N; synonyms bestatin; KEGG C00732; MetaCyc BESTATIN
OT (cpd00555): formula C43H67N12O12S2, charge 1, mass 1006.0; SMILES CC[C@H](C)[C@@H]1NC(=O)[C@H](Cc2ccc(O)cc2)NC(=O)[C@@H]([NH3+])CSSC[C@@H](C(=O)N2CCC[C@H]2C(=O)N[C@@H](CC(C)C)C(=O)NCC(N)=O)NC(=O)[C@H](CC(N)=O)NC(=O)[C@H](CCC(N)=O)NC1=O; InChIKey XNOPRXBHLZRZKH-DSZYJQQASA-O; synonyms OXT; Ocytocin; Oxytocin; KEGG C00746
Digitonin (cpd00569): formula C56H92O29, charge 0, mass 1228.0; SMILES C[C@@H]1CC[C@@]2(OC1)O[C@H]1[C@@H](O)[C@H]3[C@@H]4CC[C@H]5C[C@@H](O[C@@H]6O[C@H](CO)[C@H](O[C@@H]7O[C@H](CO)[C@@H](O)[C@H](O[C@@H]8OC[C@@H](O)[C@H](O)[C@H]8O)[C@H]7O[C@@H]7O[C@H](CO)[C@@H](O)[C@H](O[C@@H]8O[C@H](CO)[C@@H](O)[C@H](O)[C@H]8O)[C@H]7O)[C@H](O)[C@H]6O)[C@H](O)C[C@]5(C)[C@H]4CC[C@]3(C)[C@H]1[C@@H]2C; InChIKey UVYVLBIGDKGWPX-XJVHMSFUSA-N; synonyms Digalonin; Tiginin; digitin; KEGG C00765, G00422, G01686; MetaCyc CPD0-1629
Pepstatin (cpd00575): formula C34H62N5O9, charge -1, mass 684.0; SMILES CC(C)CC(=O)N[C@H](C(=O)N[C@H](C(=O)N[C@@H](CC(C)C)[C@@H](O)CC(=O)N[C@@H](C)C(=O)N[C@@H](CC(C)C)[C@@H](O)CC(=O)[O-])C(C)C)C(C)C; InChIKey FAXGPCHRFPCXOO-LXTPJMTPSA-M; synonyms pepstatin A; KEGG C00773; MetaCyc CPD-11291
Dicumarol (cpd00590): formula C19H11O6, charge -1, mass 334.0; SMILES O=c1c([CH-]c2c(O)oc3ccccc3c2=O)c(O)oc2ccccc12; InChIKey SBHNJNPDMOABRV-UHFFFAOYSA-N; synonyms Dicoumarol; bis-hydroxycoumarin; dicoumarin; dicoumarol; melitoxin; KEGG C00796; MetaCyc DICOUMAROL; reaction: Formaldehyde + H+ + 2 4-coumarinol <=> H2O + Dicumarol (rxn42375)
Iron-sulfur (cpd00614): formula FeS, charge 0, mass 89.0; SMILES [S]=[Fe]; InChIKey MBMLMWLHJBBADN-UHFFFAOYSA-N; synonyms FeS; FeS center; FeS cluster; Iron-sulfur cluster; [FeS]; [FeS] iron-sulfur center; [FeS] iron-sulfur cluster; a FeS center; KEGG C00824; MetaCyc CPD-5
Catenulin (cpd00621): formula C23H50N5O14, charge 5, mass 620.0; SMILES [NH3+]C[C@@H]1O[C@H](O[C@H]2[C@@H](O)[C@H](O[C@@H]3[C@@H](O)[C@H]([NH3+])C[C@H]([NH3+])[C@H]3O[C@H]3O[C@H](CO)[C@@H](O)[C@H](O)[C@H]3[NH3+])O[C@@H]2CO)[C@H]([NH3+])[C@@H](O)[C@@H]1O; InChIKey UOZODPSAJZTQNH-LSWIJEOBSA-S; synonyms Aminosidin; Hydroxymycin; Monomycin A; Neomycin E; Paromomycin; Paromomycin I; Zygomycin A1; KEGG C00832
Streptidine (cpd00624): formula C8H20N6O4, charge 2, mass 264.0; SMILES NC(=[NH2+])N[C@@H]1[C@@H](O)[C@H](NC(N)=[NH2+])[C@@H](O)[C@H](O)[C@H]1O; InChIKey MSXMXWJPFIDEMT-FAEUDGQSSA-P; synonyms streptidine dication; {[(1R,2s,3S,4R,5r,6S)-2,4,5,6-tetrahydroxycyclohexane-1,3-diyl]diazanediyl}bis(aminomethaniminium); {[(1R,2s,3S,4R,5r,6S)-2,4,5,6-tetrahydroxycyclohexane-1,3-diyl]diimino}bis(aminomethaniminium); KEGG C00837; MetaCyc CPD-10148; ChEBI 184376; reaction: PPi + 6-O-adenylylstreptidine => ATP + Streptidine (rxn56734)
Galactomannan (cpd00656): formula C18H32O16, charge 0, mass 504.0; SMILES OC[C@H]1O[C@H](OC[C@H]2O[C@@H](O)[C@@H](O)[C@@H](O)[C@@H]2O[C@@H]2O[C@H](CO)[C@@H](O)[C@H](O)[C@@H]2O)[C@H](O)[C@@H](O)[C@H]1O; InChIKey OMDQUFIYNPYJFM-XKDAHURESA-N; synonyms Galactomannoglycan; KEGG C00883, G10130; BiGG galman; reaction: Galactose => H2O + Galactomannan (rxn09983)
Tos-Lys-CH2Cl (cpd00664): formula C14H22ClN2O3S, charge 1, mass 333.0; SMILES Cc1ccc(S(=O)(=O)N[C@@H](CCCC[NH3+])C(=O)CCl)cc1; InChIKey RDFCSSHDJSZMTQ-ZDUSSCGKSA-O; KEGG C00896
Benzyl viologen (cpd00678): formula C24H22N2, charge 2, mass 338.0; SMILES c1ccc(C[n+]2ccc(-c3cc[n+](Cc4ccccc4)cc3)cc2)cc1; InChIKey LUAZZOXZPVVGSO-UHFFFAOYSA-N; KEGG C00915; MetaCyc CPD-17537
2-Aminoadenosine (cpd00694): formula C10H14N6O4, charge 0, mass 282.0; SMILES Nc1nc(N)c2ncn([C@@H]3O[C@H](CO)[C@@H](O)[C@H]3O)c2n1; InChIKey ZDTFMPXQUSBYRL-UUOKFMHZSA-N; KEGG C00939
beta-D-Glucoside (cpd00710): formula C6H11O6R, charge 0, mass 180.0; SMILES *O[C@@H]1O[C@H](CO)[C@@H](O)[C@H](O)[C@H]1O; synonyms a beta-glucoside; KEGG C00963; MetaCyc BETA-GLUCOSIDES
3',5'-Cyclic dAMP (cpd00713): formula C10H11N5O5P, charge -1, mass 312.0; SMILES Nc1ncnc2c1ncn2[C@H]1C[C@@H]2OP(=O)([O-])OC[C@H]2O1; InChIKey MKMZAENVDZADSW-RRKCRQDMSA-M; KEGG C00968; BiGG 35cdamp; reaction: H2O + 3',5'-Cyclic dAMP => H+ + dAMP (rxn09561)
L-Tryptophanamide (cpd00720): formula C11H14N3O, charge 1, mass 204.0; SMILES NC(=O)[C@@H]([NH3+])Cc1c[nH]c2ccccc12; InChIKey JLSKPBDKNIXMBS-VIFPVBQESA-O; synonyms (2S)-1-amino-3-(1H-indol-3-yl)-1-oxopropan-2-aminium; L-tryptophanamide cation; L-tryptophaniumamide; KEGG C00977; MetaCyc CPD-584; ChEBI 57803; reaction: H2O + L-Tryptophanamide <=> NH3 + L-Tryptophan (rxn00481)
p-Mercuribenzoate (cpd00725): formula C7H4HgO2, charge -1, mass 321.0; SMILES O=C([O-])c1cc[c]([Hg])cc1; InChIKey FVFZSVRSDNUCGG-UHFFFAOYSA-M; synonyms 4-mercuribenzoate; p-Mercuribanzoic acid; KEGG C00985; MetaCyc CPD-7388
D-Prephenyllactate (cpd00732): formula C13H12O8, charge -2, mass 296.0; SMILES C[C@@H](O)C(=O)O[C@H]1C=C[C@@](CC(=O)C(=O)[O-])(C(=O)[O-])C=C1; InChIKey LNGMWZFHTXFDNM-RBDZCENOSA-L; KEGG C00994
UDP-2-deoxyglucose (cpd00741): formula C15H22N2O16P2, charge -2, mass 548.0; SMILES O=c1ccn([C@@H]2O[C@H](COP(=O)([O-])OP(=O)([O-])O[C@@H]3C[C@@H](O)[C@H](O)[C@@H](CO)O3)[C@@H](O)[C@H]2O)c(=O)[nH]1; InChIKey MEJLHDUXDMCALH-GUBZJDGZSA-L; KEGG C01009
5'-Phosphomonoester (cpd00748): formula C5H8O7PR, charge -2, mass 213.0; SMILES *[C@@H]1O[C@H](COP(=O)([O-])[O-])[C@@H](O)[C@H]1O; KEGG C01016
Dihydrostreptomycin (cpd00754): formula C21H44N7O12, charge 3, mass 586.0; SMILES C[NH2+][C@@H]1[C@H](O[C@H]2[C@H](O[C@H]3[C@H](O)[C@@H](O)[C@H]([NH+]=C(N)N)[C@@H](O)[C@@H]3[NH+]=C(N)N)O[C@@H](C)[C@]2(O)CO)O[C@@H](CO)[C@H](O)[C@H]1O; InChIKey ASXBYYWOLISCLQ-HZYVHMACSA-Q; KEGG C01023; MetaCyc CPD-10143
D-Galactose 6-sulfate (cpd00785): formula C6H11O9S, charge -1, mass 259.0; SMILES O=S(=O)([O-])OC[C@H]1O[C@H](O)[C@H](O)[C@@H](O)[C@H]1O; InChIKey OKUVUONOJCDUJY-PHYPRBDBSA-M; KEGG C01067
N-Acetyl-beta-alanine (cpd00788): formula C5H8NO3, charge -1, mass 130.0; SMILES CC(=O)NCCC(=O)[O-]; InChIKey LJLLAWRMBZNPMO-UHFFFAOYSA-M; synonyms 3-acetamidopropanoate; N-acetyl-beta-alaninate anion; N-acetyl-beta-alaninate(1-); KEGG C01073; MetaCyc CPD-580; ChEBI 57857; reaction: H2O + N-Acetyl-beta-alanine <=> Acetate + beta-Alanine (rxn00658)
D-Ribose 5-diphosphate (cpd00803): formula C5H9O11P2, charge -3, mass 308.0; SMILES O=P([O-])([O-])OP(=O)([O-])OC[C@H]1O[C@@H](O)[C@H](O)[C@@H]1O; InChIKey NSCLVINFVJKEKF-TXICZTDVSA-K; KEGG C01095
Sorbitol 6-phosphate (cpd00804): formula C6H13O9P, charge -2, mass 261.0; SMILES O=P([O-])([O-])OC[C@@H](O)[C@@H](O)[C@H](O)[C@@H](O)CO; InChIKey GACTWZZMVMUKNG-SLPGGIOYSA-L; synonyms 6-O-phosphonato-D-glucitol; D-Glucitol 6-phosphate; D-Sorbitol 6-phosphate; D-glucitol 6-phosphate; D-glucitol 6-phosphate dianion; D-sorbitol 6-phosphate; D-sorbitol-6-phosphate; glucitol-6-phosphate; KEGG C01096; MetaCyc D-SORBITOL-6-P; ChEBI 60084; BiGG sbt6p; obsolete
Phospho-beta-D-glucoside (cpd00835): formula C6H12O9P, charge -1, mass 259.0; KEGG C01135